Measured equilibrium constants and enthalpies of enzyme-catalysed reactions
D-glyceraldehyde 3-phosphate(aq) + orthophosphate(aq) + NAD(aq) = 3-phospho-D-glyceroyl phosphate(aq) + NADH(aq)
  Byers L.D.; She H.S.; Alayoff A.; Biochemistry; 18 2471 (1979). Method: spectrophotometry.
  - K' 0.042, T 298.15 K, pH 8.4, rating C
D-glyceraldehyde 3-phosphate(aq) + orthophosphate(aq) + NAD(aq) = 3-phospho-D-glyceroyl phosphate(aq) + NADH(aq)
  Cornell N.W.; Leadbetter M.; Veech R.L.; J. Biol. Chem.; 254 6522 (1979). Method: enzymatic assay and spectrophotometry. Buffer: potassium phosphate.
  - K' 0.64, T 311.15 K, pH 7.15, I 0.25 M, rating A
  - K' 0.62, T 311.15 K, pH 7.09, I 0.25 M, rating A
  - K' 0.45, T 311.15 K, pH 6.93, I 0.25 M, rating A
  - K' 0.44, T 311.15 K, pH 6.92, I 0.25 M, rating A
  - K' 0.17, T 311.15 K, pH 6.52, I 0.25 M, rating A
  - K' 0.42, T 311.15 K, pH 6.91, I 0.25 M, rating A
  - K' 0.43, T 311.15 K, pH 6.91, pMg 3.51, I 0.25 M, rating A
  - K' 0.44, T 311.15 K, pH 6.91, pMg 2.9, I 0.25 M, rating A
  - K' 0.205, T 311.15 K, pH 7.1, I 0.04 M, rating A
  - K' 0.433, T 311.15 K, pH 7.1, I 0.18 M, rating A
  - K' 0.487, T 311.15 K, pH 7.1, I 0.21 M, rating A
  - K' 0.616, T 311.15 K, pH 7.1, I 0.25 M, rating A
  - K' 1.015, T 311.15 K, pH 7.1, I 0.6 M, rating A
  - K' 0.42, T 311.15 K, pH 6.91, pMg 3.04, I 0.25 M, rating A
  - K' 0.58, T 311.15 K, pH 7.05, I 0.25 M, rating A
  - K' 0.43, T 311.15 K, pH 6.91, pMg 2.82, I 0.25 M, rating A
  - K' 0.337, T 311.15 K, pH 7.1, I 0.1 M, rating A
  - K' 0.789, T 311.15 K, pH 7.1, I 0.4 M, rating A
  - K' 0.43, T 311.15 K, pH 6.92, I 0.25 M, rating A
  - K' 0.62, T 311.15 K, pH 7.11, I 0.25 M, rating A
  - K' 0.41, T 311.15 K, pH 6.91, pMg 3.19, I 0.25 M, rating A
  - K' 0.41, T 311.15 K, pH 6.87, I 0.25 M, rating A
D-glyceraldehyde 3-phosphate(aq) + orthophosphate(aq) + NAD(aq) = 3-phospho-D-glyceroyl phosphate(aq) + NADH(aq)
  Meyerhof O.; Oesper P.; J. Biol. Chem.; 170 1 (1947). Method: spectrophotometry. Buffer: pyrophosphate orthophosphate and veronal-acetate.
  - K' 0.55, T 298.15 K, pH 7, rating C
  - K' 1.4, T 298.15 K, pH 7.15, rating C
  - K' 17, T 298.15 K, pH 8.2, rating C
  - K' 0.69, T 298.15 K, pH 6.95, rating C
  - K' 0.71, T 298.15 K, pH 6, rating C
D-glyceraldehyde 3-phosphate(aq) + orthophosphate(aq) + NAD(aq) = 3-phospho-D-glyceroyl phosphate(aq) + NADH(aq)
  Cori C.F.; Velick S.F.; Cori G.T.; Biochim. Biophys. Acta; 4 160 (1950). Method: enzymatic assay and spectrophotometry.
  - K' 0.0984, T 298.15 K, pH 7.09, rating C
  - K' 0.193, T 298.15 K, pH 7.85, rating C
  - K' 0.187, T 298.15 K, pH 8.1, rating C
  - K' 0.156, T 298.15 K, pH 7.08, rating C
D-glyceraldehyde 3-phosphate(aq) + orthophosphate(aq) + NAD(aq) = 3-phospho-D-glyceroyl phosphate(aq) + NADH(aq)
  Drabkin D.L.; Meyerhof O.; J. Biol. Chem.; 157 571 (1945). Method: spectrophotometry.
  - K' 1.3, T 296.15 K, pH 8, rating C
  - K' 0.92, T 296.15 K, pH 8.3, rating C
  - K' 0.36, T 296.15 K, pH 7.2, rating C

Thermodynamics of the reactions of glyceraldehyde-3-phosphate dehydrogenase (EC 1.2.1.12), NIST TECRDB.